Curated chemical-gene interactions, Comparative Toxicogenomics Database (part 7 of 8)
Organism: Mus musculus

- [lard co-treated with the compound co-treated with Dietary Sucrose co-treated with Fructose co-treated with Glucose co-treated with Herbicides] results in increased expression of SNORD49A mRNA (PMID 37567420)
- [lard co-treated with the compound co-treated with Dietary Sucrose co-treated with Fructose co-treated with Glucose] results in decreased expression of SOCS2 mRNA (PMID 37567420)
- [Dietary Fats co-treated with the compound co-treated with Dietary Sucrose co-treated with Fructose co-treated with Ethanol] results in decreased expression of SOD1 protein (PMID 37271273)
- [lard co-treated with the compound co-treated with Dietary Sucrose co-treated with Fructose co-treated with Glucose co-treated with Herbicides] results in increased expression of SORCS1 mRNA (PMID 37567420)
- [lard co-treated with the compound co-treated with Dietary Sucrose co-treated with Fructose co-treated with Glucose] results in decreased expression of SORCS1 mRNA (PMID 37567420)
- [lard co-treated with the compound co-treated with Dietary Sucrose co-treated with Fructose co-treated with Glucose] results in decreased expression of SOX2OT mRNA (PMID 37567420)
- [lard co-treated with the compound co-treated with Dietary Sucrose co-treated with Fructose co-treated with Glucose] results in increased expression of SOX9 mRNA (PMID 37567420)
- [lard co-treated with the compound co-treated with Dietary Sucrose co-treated with Fructose co-treated with Glucose co-treated with Herbicides] results in decreased expression of SP7 mRNA (PMID 37567420)
- [lard co-treated with the compound co-treated with Dietary Sucrose co-treated with Fructose co-treated with Glucose co-treated with Glyphosate] results in decreased expression of SPACA9 mRNA (PMID 37567420)
- [lard co-treated with the compound co-treated with Dietary Sucrose co-treated with Fructose co-treated with Glucose co-treated with Herbicides] results in decreased expression of SPATA20 mRNA (PMID 37567420)
- [lard co-treated with the compound co-treated with Dietary Sucrose co-treated with Fructose co-treated with Glucose] results in increased expression of SPATA20 mRNA (PMID 37567420)
- [lard co-treated with the compound co-treated with Dietary Sucrose co-treated with Fructose co-treated with Glucose] results in increased expression of SPIB mRNA (PMID 37567420)
- [lard co-treated with the compound co-treated with Dietary Sucrose co-treated with Fructose co-treated with Glucose co-treated with Herbicides] results in increased expression of SPMIP7 mRNA (PMID 37567420)
- [lard co-treated with the compound co-treated with Dietary Sucrose co-treated with Fructose co-treated with Glucose co-treated with 2,4-Dichlorophenoxyacetic Acid] results in decreased expression of SPP1 mRNA (PMID 37567420)
- [lard co-treated with the compound co-treated with Dietary Sucrose co-treated with Fructose co-treated with Glucose] results in increased expression of SPP1 mRNA (PMID 37567420)
- [lard co-treated with the compound co-treated with Dietary Sucrose co-treated with Fructose co-treated with Glucose] results in increased expression of SPRR2A3 mRNA (PMID 37567420)
- [lard co-treated with the compound co-treated with Dietary Sucrose co-treated with Fructose co-treated with Glucose co-treated with 2,4-Dichlorophenoxyacetic Acid] results in increased expression of SPTA1 mRNA (PMID 37567420)
- [lard co-treated with the compound co-treated with Dietary Sucrose co-treated with Fructose co-treated with Glucose co-treated with Glyphosate] results in decreased expression of SPTLC3 mRNA (PMID 37567420)
- [the compound co-treated with Dietary Fats] results in increased expression of SQSTM1 protein (PMID 30208301)
- trigonelline inhibits the reaction [[the compound co-treated with Dietary Fats] results in increased expression of SQSTM1 protein] (PMID 30208301)
- [the compound co-treated with Dietary Fats] results in increased expression of SREBF1 protein (PMID 30208301)
- [the compound co-treated with Sodium Cholate] results in increased cleavage of SREBF1 protein (PMID 27394961)
- [Dietary Fats co-treated with the compound co-treated with Dietary Sucrose co-treated with Fructose co-treated with Ethanol] results in increased expression of SREBF1 protein (PMID 37271273)
- trigonelline inhibits the reaction [[the compound co-treated with Dietary Fats] results in increased expression of SREBF1 protein] (PMID 30208301)
- Plant Preparations inhibits the reaction [the compound results in increased expression of SREBF2 mRNA] (PMID 23900008)
- [lard co-treated with the compound co-treated with Dietary Sucrose co-treated with Fructose co-treated with Glucose] results in increased expression of STAC2 mRNA (PMID 37567420)
- [lard co-treated with the compound co-treated with Dietary Sucrose co-treated with Fructose co-treated with Glucose co-treated with Glyphosate] results in increased expression of STAT1 mRNA (PMID 37567420)
- [lard co-treated with the compound co-treated with Dietary Sucrose co-treated with Fructose co-treated with Glucose] results in decreased expression of STMND1 mRNA (PMID 37567420)
- [lard co-treated with the compound co-treated with Dietary Sucrose co-treated with Fructose co-treated with Glucose] results in increased expression of STRA6 mRNA (PMID 37567420)
- [lard co-treated with the compound co-treated with Dietary Sucrose co-treated with Fructose co-treated with Glucose co-treated with Herbicides] results in increased expression of STUM mRNA (PMID 37567420)
- [lard co-treated with the compound co-treated with Dietary Sucrose co-treated with Fructose co-treated with Glucose co-treated with 2,4-Dichlorophenoxyacetic Acid] results in increased expression of STX19 mRNA (PMID 37567420)
- [lard co-treated with the compound co-treated with Dietary Sucrose co-treated with Fructose co-treated with Glucose] results in increased expression of SULT4A1 mRNA (PMID 37567420)
- [lard co-treated with the compound co-treated with Dietary Sucrose co-treated with Fructose co-treated with Glucose co-treated with Herbicides] results in decreased expression of SYNDIG1 mRNA (PMID 37567420)
- [lard co-treated with the compound co-treated with Dietary Sucrose co-treated with Fructose co-treated with Glucose co-treated with Glyphosate] results in increased expression of TAP1 mRNA (PMID 37567420)
- [lard co-treated with the compound co-treated with Dietary Sucrose co-treated with Fructose co-treated with Glucose co-treated with 2,4-Dichlorophenoxyacetic Acid] results in decreased expression of TBX15 mRNA (PMID 37567420)
- [lard co-treated with the compound co-treated with Dietary Sucrose co-treated with Fructose co-treated with Glucose co-treated with Glyphosate] results in increased expression of TBX4 mRNA (PMID 37567420)
- [lard co-treated with the compound co-treated with Dietary Sucrose co-treated with Fructose co-treated with Glucose] results in decreased expression of TC2N mRNA (PMID 37567420)
- [lard co-treated with the compound co-treated with Dietary Sucrose co-treated with Fructose co-treated with Glucose co-treated with 2,4-Dichlorophenoxyacetic Acid] results in decreased expression of TDRD9 mRNA (PMID 37567420)
- [lard co-treated with the compound co-treated with Dietary Sucrose co-treated with Fructose co-treated with Glucose co-treated with Glyphosate] results in increased expression of TESPA1 mRNA (PMID 37567420)
- [lard co-treated with the compound co-treated with Dietary Sucrose co-treated with Fructose co-treated with Glucose co-treated with Herbicides] results in increased expression of TEX51 mRNA (PMID 37567420)
- [Dietary Fats co-treated with the compound co-treated with Dietary Sucrose co-treated with Fructose co-treated with Ethanol] results in increased expression of TGFB1 protein (PMID 37271273)
- [Dietary Fats co-treated with the compound co-treated with Dietary Sucrose co-treated with Fructose] results in increased expression of TGFB1 protein (PMID 37271273)
- [Dietary Fats co-treated with the compound co-treated with Dietary Sucrose co-treated with Fructose co-treated with Ethanol] results in increased expression of TGFBR2 mRNA (PMID 37271273)
- [Dietary Fats co-treated with the compound co-treated with Dietary Sucrose co-treated with Fructose co-treated with Ethanol] results in increased expression of TGFBR2 protein (PMID 37271273)
- [Dietary Fats co-treated with the compound co-treated with Dietary Sucrose co-treated with Fructose] results in increased expression of TGFBR2 mRNA (PMID 37271273)
- [lard co-treated with the compound co-treated with Dietary Sucrose co-treated with Fructose co-treated with Glucose co-treated with Herbicides] results in increased expression of TGM4 mRNA (PMID 37567420)
- [lard co-treated with the compound co-treated with Dietary Sucrose co-treated with Fructose co-treated with Glucose co-treated with Glyphosate] results in decreased expression of TGM5 mRNA (PMID 37567420)
- [lard co-treated with the compound co-treated with Dietary Sucrose co-treated with Fructose co-treated with Glucose co-treated with Herbicides] results in increased expression of THEMIS mRNA (PMID 37567420)
- [lard co-treated with the compound co-treated with Dietary Sucrose co-treated with Fructose co-treated with Glucose co-treated with Glyphosate] results in increased expression of THEMIS2 mRNA (PMID 37567420)
- [Dietary Fats co-treated with the compound co-treated with Dietary Sucrose co-treated with Fructose co-treated with Ethanol] results in increased expression of TIMP1 mRNA (PMID 37271273)
- [Dietary Fats co-treated with the compound co-treated with Dietary Sucrose co-treated with Fructose] results in increased expression of TIMP1 mRNA (PMID 37271273)
- [lard co-treated with the compound co-treated with Dietary Sucrose co-treated with Fructose co-treated with Glucose] results in increased expression of TIMP1 mRNA (PMID 37567420)
- [lard co-treated with the compound co-treated with Dietary Sucrose co-treated with Fructose co-treated with Glucose co-treated with 2,4-Dichlorophenoxyacetic Acid] results in decreased expression of TLCD2 mRNA (PMID 37567420)
- [lard co-treated with the compound co-treated with Dietary Sucrose co-treated with Fructose co-treated with Glucose] results in increased expression of TLR2 mRNA (PMID 37567420)
- [lard co-treated with the compound co-treated with Dietary Sucrose co-treated with Fructose co-treated with Glucose] results in increased expression of TLR8 mRNA (PMID 37567420)
- [lard co-treated with the compound co-treated with Dietary Sucrose co-treated with Fructose co-treated with Glucose co-treated with Glyphosate] results in increased expression of TLR9 mRNA (PMID 37567420)
- [lard co-treated with the compound co-treated with Dietary Sucrose co-treated with Fructose co-treated with Glucose] results in increased expression of TMEM145 mRNA (PMID 37567420)
- [lard co-treated with the compound co-treated with Dietary Sucrose co-treated with Fructose co-treated with Glucose co-treated with 2,4-Dichlorophenoxyacetic Acid] results in increased expression of TMEM232 mRNA (PMID 37567420)
- [lard co-treated with the compound co-treated with Dietary Sucrose co-treated with Fructose co-treated with Glucose co-treated with Herbicides] results in increased expression of TMEM45A2 mRNA (PMID 37567420)
- [lard co-treated with the compound co-treated with Dietary Sucrose co-treated with Fructose co-treated with Glucose co-treated with 2,4-Dichlorophenoxyacetic Acid] results in decreased expression of TMEM52 mRNA (PMID 37567420)
- [lard co-treated with the compound co-treated with Dietary Sucrose co-treated with Fructose co-treated with Glucose] results in increased expression of TMEM52 mRNA (PMID 37567420)
- [Dietary Fats co-treated with the compound co-treated with Dietary Sucrose co-treated with Fructose co-treated with Ethanol] results in increased expression of TNF protein (PMID 37271273)
- [Dietary Fats co-treated with the compound co-treated with Dietary Sucrose co-treated with Fructose] results in increased expression of TNF protein (PMID 37271273)
- [Plant Extracts co-treated with the compound co-treated with Dietary Fats] affects the expression of TNF mRNA (PMID 32923658)
- [lard co-treated with the compound co-treated with Dietary Sucrose co-treated with Fructose co-treated with Glucose co-treated with Herbicides] results in increased expression of TNFAIP8L3 mRNA (PMID 37567420)
- [lard co-treated with the compound co-treated with Dietary Sucrose co-treated with Fructose co-treated with Glucose] results in increased expression of TNFRSF9 mRNA (PMID 37567420)
- [lard co-treated with the compound co-treated with Dietary Sucrose co-treated with Fructose co-treated with Glucose co-treated with 2,4-Dichlorophenoxyacetic Acid] results in increased expression of TNFSF14 mRNA (PMID 37567420)
- [lard co-treated with the compound co-treated with Dietary Sucrose co-treated with Fructose co-treated with Glucose] results in increased expression of TNFSF8 mRNA (PMID 37567420)
- [lard co-treated with the compound co-treated with Dietary Sucrose co-treated with Fructose co-treated with Glucose co-treated with Herbicides] results in decreased expression of TOMM20L mRNA (PMID 37567420)
- [lard co-treated with the compound co-treated with Dietary Sucrose co-treated with Fructose co-treated with Glucose co-treated with Glyphosate] results in increased expression of TOP2A mRNA (PMID 37567420)
- [lard co-treated with the compound co-treated with Dietary Sucrose co-treated with Fructose co-treated with Glucose] results in increased expression of TPH2 mRNA (PMID 37567420)
- [lard co-treated with the compound co-treated with Dietary Sucrose co-treated with Fructose co-treated with Glucose co-treated with 2,4-Dichlorophenoxyacetic Acid] results in increased expression of TPSB2 mRNA (PMID 37567420)
- [lard co-treated with the compound co-treated with Dietary Sucrose co-treated with Fructose co-treated with Glucose] results in decreased expression of TRBC1 mRNA (PMID 37567420)
- [lard co-treated with the compound co-treated with Dietary Sucrose co-treated with Fructose co-treated with Glucose co-treated with 2,4-Dichlorophenoxyacetic Acid] results in increased expression of TRBV13-2 mRNA (PMID 37567420)
- [lard co-treated with the compound co-treated with Dietary Sucrose co-treated with Fructose co-treated with Glucose co-treated with Herbicides] results in increased expression of TRBV17 mRNA (PMID 37567420)
- [lard co-treated with the compound co-treated with Dietary Sucrose co-treated with Fructose co-treated with Glucose] results in increased expression of TRCG1 mRNA (PMID 37567420)
- [lard co-treated with the compound co-treated with Dietary Sucrose co-treated with Fructose co-treated with Glucose] results in increased expression of TREM2 mRNA (PMID 37567420)
- [lard co-treated with the compound co-treated with Dietary Sucrose co-treated with Fructose co-treated with Glucose] results in decreased expression of TRIM66 mRNA (PMID 37567420)
- [lard co-treated with the compound co-treated with Dietary Sucrose co-treated with Fructose co-treated with Glucose] results in increased expression of TRIM69 mRNA (PMID 37567420)
- [the compound co-treated with Sodium Cholate] results in decreased expression of TRP53 protein (PMID 27394961)
- [Dietary Fats co-treated with the compound co-treated with Dietary Sucrose co-treated with Fructose co-treated with Ethanol] results in increased expression of TRP53 mRNA (PMID 37271273)
- [Dietary Fats co-treated with the compound co-treated with Dietary Sucrose co-treated with Fructose] results in increased expression of TRP53 mRNA (PMID 37271273)
- [lard co-treated with the compound co-treated with Dietary Sucrose co-treated with Fructose co-treated with Glucose co-treated with Glyphosate] results in decreased expression of TRP63 mRNA (PMID 37567420)
- [lard co-treated with the compound co-treated with Dietary Sucrose co-treated with Fructose co-treated with Glucose co-treated with 2,4-Dichlorophenoxyacetic Acid] results in increased expression of TRP73 mRNA (PMID 37567420)
- [lard co-treated with the compound co-treated with Dietary Sucrose co-treated with Fructose co-treated with Glucose co-treated with Glyphosate] results in increased expression of TRPM2 mRNA (PMID 37567420)
- [lard co-treated with the compound co-treated with Dietary Sucrose co-treated with Fructose co-treated with Glucose co-treated with Herbicides] results in increased expression of TSBP1 mRNA (PMID 37567420)
- [lard co-treated with the compound co-treated with Dietary Sucrose co-treated with Fructose co-treated with Glucose co-treated with Glyphosate] results in decreased expression of TSHB mRNA (PMID 37567420)
- [lard co-treated with the compound co-treated with Dietary Sucrose co-treated with Fructose co-treated with Glucose] results in increased expression of TSHR mRNA (PMID 37567420)
- [lard co-treated with the compound co-treated with Dietary Sucrose co-treated with Fructose co-treated with Glucose co-treated with 2,4-Dichlorophenoxyacetic Acid] results in decreased expression of TSKU mRNA (PMID 37567420)
- [lard co-treated with the compound co-treated with Dietary Sucrose co-treated with Fructose co-treated with Glucose co-treated with Herbicides] results in decreased expression of TTC6 mRNA (PMID 37567420)
- [lard co-treated with the compound co-treated with Dietary Sucrose co-treated with Fructose co-treated with Glucose] results in increased expression of TTK mRNA (PMID 37567420)
- [lard co-treated with the compound co-treated with Dietary Sucrose co-treated with Fructose co-treated with Glucose] results in decreased expression of TVP23A mRNA (PMID 37567420)
- [lard co-treated with the compound co-treated with Dietary Sucrose co-treated with Fructose co-treated with Glucose] results in increased expression of UBD mRNA (PMID 37567420)
- [lard co-treated with the compound co-treated with Dietary Sucrose co-treated with Fructose co-treated with Glucose co-treated with Glyphosate] results in increased expression of UBE2C mRNA (PMID 37567420)
- [lard co-treated with the compound co-treated with Dietary Sucrose co-treated with Fructose co-treated with Glucose co-treated with Glyphosate] results in increased expression of UBE2L6 mRNA (PMID 37567420)
- [lard co-treated with the compound co-treated with Dietary Sucrose co-treated with Fructose co-treated with Glucose co-treated with 2,4-Dichlorophenoxyacetic Acid] results in increased expression of UGT1A1 mRNA (PMID 37567420)
- [lard co-treated with the compound co-treated with Dietary Sucrose co-treated with Fructose co-treated with Glucose] results in increased expression of UGT1A1 mRNA (PMID 37567420)
- [lard co-treated with the compound co-treated with Dietary Sucrose co-treated with Fructose co-treated with Glucose co-treated with Herbicides] results in decreased expression of UGT1A10 mRNA (PMID 37567420)
- [lard co-treated with the compound co-treated with Dietary Sucrose co-treated with Fructose co-treated with Glucose] results in increased expression of UGT1A10 mRNA (PMID 37567420)
- [lard co-treated with the compound co-treated with Dietary Sucrose co-treated with Fructose co-treated with Glucose co-treated with 2,4-Dichlorophenoxyacetic Acid] results in increased expression of UGT1A2 mRNA (PMID 37567420)
- [lard co-treated with the compound co-treated with Dietary Sucrose co-treated with Fructose co-treated with Glucose] results in increased expression of UGT1A2 mRNA (PMID 37567420)
- [lard co-treated with the compound co-treated with Dietary Sucrose co-treated with Fructose co-treated with Glucose] results in increased expression of UGT1A8 mRNA (PMID 37567420)
- [lard co-treated with the compound co-treated with Dietary Sucrose co-treated with Fructose co-treated with Glucose] results in increased expression of UGT1A9 mRNA (PMID 37567420)
- [lard co-treated with the compound co-treated with Dietary Sucrose co-treated with Fructose co-treated with Glucose] results in increased expression of UGT2B37 mRNA (PMID 37567420)
- [lard co-treated with the compound co-treated with Dietary Sucrose co-treated with Fructose co-treated with Glucose] results in increased expression of UGT2B5 mRNA (PMID 37567420)
- [lard co-treated with the compound co-treated with Dietary Sucrose co-treated with Fructose co-treated with Glucose co-treated with Glyphosate] results in increased expression of UHRF1 mRNA (PMID 37567420)
- [lard co-treated with the compound co-treated with Dietary Sucrose co-treated with Fructose co-treated with Glucose] results in increased expression of UNC13C mRNA (PMID 37567420)
- [lard co-treated with the compound co-treated with Dietary Sucrose co-treated with Fructose co-treated with Glucose co-treated with Herbicides] results in increased expression of UNC79 mRNA (PMID 37567420)
- [lard co-treated with the compound co-treated with Dietary Sucrose co-treated with Fructose co-treated with Glucose co-treated with Herbicides] results in decreased expression of UNC80 mRNA (PMID 37567420)
- [lard co-treated with the compound co-treated with Dietary Sucrose co-treated with Fructose co-treated with Glucose co-treated with 2,4-Dichlorophenoxyacetic Acid] results in decreased expression of UPP2 mRNA (PMID 37567420)
- [lard co-treated with the compound co-treated with Dietary Sucrose co-treated with Fructose co-treated with Glucose co-treated with 2,4-Dichlorophenoxyacetic Acid] results in increased expression of VASH2 mRNA (PMID 37567420)
- [lard co-treated with the compound co-treated with Dietary Sucrose co-treated with Fructose co-treated with Glucose co-treated with Herbicides] results in decreased expression of VCAM1 mRNA (PMID 37567420)
- [lard co-treated with the compound co-treated with Dietary Sucrose co-treated with Fructose co-treated with Glucose] results in increased expression of VCAM1 mRNA (PMID 37567420)
- [lard co-treated with the compound co-treated with Dietary Sucrose co-treated with Fructose co-treated with Glucose co-treated with 2,4-Dichlorophenoxyacetic Acid] results in increased expression of VMN2R3 mRNA (PMID 37567420)
- [lard co-treated with the compound co-treated with Dietary Sucrose co-treated with Fructose co-treated with Glucose co-treated with Glyphosate] results in increased expression of VMN2R96 mRNA (PMID 37567420)
- [lard co-treated with the compound co-treated with Dietary Sucrose co-treated with Fructose co-treated with Glucose co-treated with Glyphosate] results in increased expression of VMN2R97 mRNA (PMID 37567420)
- [lard co-treated with the compound co-treated with Dietary Sucrose co-treated with Fructose co-treated with Glucose co-treated with Glyphosate] results in decreased expression of VPREB3 mRNA (PMID 37567420)
- [lard co-treated with the compound co-treated with Dietary Sucrose co-treated with Fructose co-treated with Glucose co-treated with 2,4-Dichlorophenoxyacetic Acid] results in decreased expression of VWA1 mRNA (PMID 37567420)
- [lard co-treated with the compound co-treated with Dietary Sucrose co-treated with Fructose co-treated with Glucose] results in decreased expression of WDR17 mRNA (PMID 37567420)
- [lard co-treated with the compound co-treated with Dietary Sucrose co-treated with Fructose co-treated with Glucose co-treated with Glyphosate] results in increased expression of WDR95 mRNA (PMID 37567420)
- [lard co-treated with the compound co-treated with Dietary Sucrose co-treated with Fructose co-treated with Glucose co-treated with 2,4-Dichlorophenoxyacetic Acid] results in decreased expression of WFDC16 mRNA (PMID 37567420)
- [lard co-treated with the compound co-treated with Dietary Sucrose co-treated with Fructose co-treated with Glucose co-treated with Glyphosate] results in decreased expression of WFIKKN2 mRNA (PMID 37567420)
- [lard co-treated with the compound co-treated with Dietary Sucrose co-treated with Fructose co-treated with Glucose] results in decreased expression of WNK2 mRNA (PMID 37567420)
- [lard co-treated with the compound co-treated with Dietary Sucrose co-treated with Fructose co-treated with Glucose] results in decreased expression of WNT7A mRNA (PMID 37567420)
- [lard co-treated with the compound co-treated with Dietary Sucrose co-treated with Fructose co-treated with Glucose co-treated with Glyphosate] results in increased expression of XAF1 mRNA (PMID 37567420)
- [lard co-treated with the compound co-treated with Dietary Sucrose co-treated with Fructose co-treated with Glucose co-treated with Glyphosate] results in increased expression of XCR1 mRNA (PMID 37567420)
- [lard co-treated with the compound co-treated with Dietary Sucrose co-treated with Fructose co-treated with Glucose] results in decreased expression of XKR5 mRNA (PMID 37567420)
- [lard co-treated with the compound co-treated with Dietary Sucrose co-treated with Fructose co-treated with Glucose co-treated with 2,4-Dichlorophenoxyacetic Acid] results in decreased expression of XLR3A mRNA (PMID 37567420)
- [lard co-treated with the compound co-treated with Dietary Sucrose co-treated with Fructose co-treated with Glucose co-treated with Glyphosate] results in increased expression of XLR4B mRNA (PMID 37567420)
- [lard co-treated with the compound co-treated with Dietary Sucrose co-treated with Fructose co-treated with Glucose] results in decreased expression of XLR4B mRNA (PMID 37567420)
- [lard co-treated with the compound co-treated with Dietary Sucrose co-treated with Fructose co-treated with Glucose] results in decreased expression of XLR4C mRNA (PMID 37567420)
- [lard co-treated with the compound co-treated with Dietary Sucrose co-treated with Fructose co-treated with Glucose] results in decreased expression of ZAP70 mRNA (PMID 37567420)
- [lard co-treated with the compound co-treated with Dietary Sucrose co-treated with Fructose co-treated with Glucose] results in increased expression of ZBTB16 mRNA (PMID 37567420)
- [lard co-treated with the compound co-treated with Dietary Sucrose co-treated with Fructose co-treated with Glucose co-treated with Herbicides] results in decreased expression of ZDHHC19 mRNA (PMID 37567420)
- [lard co-treated with the compound co-treated with Dietary Sucrose co-treated with Fructose co-treated with Glucose co-treated with 2,4-Dichlorophenoxyacetic Acid] results in decreased expression of ZFAND4 mRNA (PMID 37567420)
- [lard co-treated with the compound co-treated with Dietary Sucrose co-treated with Fructose co-treated with Glucose] results in increased expression of ZFP300 mRNA (PMID 37567420)
- [lard co-treated with the compound co-treated with Dietary Sucrose co-treated with Fructose co-treated with Glucose co-treated with Herbicides] results in decreased expression of ZFP647 mRNA (PMID 37567420)
- [lard co-treated with the compound co-treated with Dietary Sucrose co-treated with Fructose co-treated with Glucose co-treated with Glyphosate] results in increased expression of ZFP683 mRNA (PMID 37567420)
- [lard co-treated with the compound co-treated with Dietary Sucrose co-treated with Fructose co-treated with Glucose] results in decreased expression of ZFP683 mRNA (PMID 37567420)
- [lard co-treated with the compound co-treated with Dietary Sucrose co-treated with Fructose co-treated with Glucose] results in decreased expression of ZFP811 mRNA (PMID 37567420)
- [lard co-treated with the compound co-treated with Dietary Sucrose co-treated with Fructose co-treated with Glucose] results in increased expression of ZFP972 mRNA (PMID 37567420)
- [lard co-treated with the compound co-treated with Dietary Sucrose co-treated with Fructose co-treated with Glucose co-treated with Glyphosate] results in decreased expression of ZKSCAN2 mRNA (PMID 37567420)

Effects on cell and tissue processes:
- MET gene mutant form promotes the reaction [[the compound co-treated with Sodium Cholate] results in decreased activation of protein kinase B activity], in Liver (PMID 27394961)
- [Dietary Fats co-treated with the compound] promotes the reaction [Silver Compounds results in increased acute inflammatory response], in Lung (PMID 34601004)
- the compound results in decreased adiponectin secretion, in Liver (PMID 23900008)
- Plant Preparations inhibits the reaction [the compound results in decreased adiponectin secretion], in Liver (PMID 23900008)
- [Dietary Fats co-treated with the compound co-treated with Dietary Sucrose co-treated with Fructose co-treated with Ethanol] results in increased apoptotic process, in Liver (PMID 37271273)
- [Dietary Fats co-treated with the compound co-treated with Dietary Sucrose co-treated with Fructose] results in increased apoptotic process, in Liver (PMID 37271273)

Compound: Cholesterol, Dietary (MeSH D002791)
